Clozapine H1 Antihistamine Smooth Muscle Relaxation Action Pathway (SMP0174925, PW176611)

Organism: Homo sapiens
Category: Metabolite Pathway / Drug Action

Summary:
Clozapine is an H1-antihistamine although it is mostly used as an antipsychotic. H1-antihistamines interfere with the agonist action of histamine at the H1 receptor and are administered to attenuate inflammatory process in order to treat conditions such as allergic rhinitis, allergic conjunctivitis, and urticaria. H1-antihistamines act on H1 receptors in T-cells to inhibit the immune response, in blood vessels to constrict dilated blood vessels, and in smooth muscles of lungs and intestines to relax those muscles. H1-antihistamines interfere with the agonist action of histamine at the H1 receptor and are administered to attenuate inflammatory process in order to treat conditions such as allergic rhinitis, allergic conjunctivitis, and urticaria. H1-antihistamines act on H1 receptors in T-cells to inhibit the immune response, in blood vessels to constrict dilated blood vessels, and in smooth muscles of lungs and intestines to relax those muscles. Allergies causes blood vessel dilation which causes swelling (edema) and fluid leakage. Clozapine also inhibits the H1 histamine receptor on bronchiole smooth muscle myocytes. This normally activates the Gq signalling cascade which activates phospholipase C which catalyzes the production of Inositol 1,4,5-trisphosphate (IP3) and Diacylglycerol (DAG). Because of the inhibition, IP3 doesn't activate the release of calcium from the sarcoplasmic reticulum, and DAG doesn't activate the release of calcium into the cytosol of the endothelial cell. This causes a low concentration of calcium in the cytosol, and it, therefore, cannot bind to calmodulin.Calcium bound calmodulin is required for the activation of myosin light chain kinase. This prevents the phosphorylation of myosin light chain 3, causing an accumulation of myosin light chain 3. This causes muscle relaxation, opening up the bronchioles in the lungs, making breathing easier.

Proteins:
Protein kinase C alpha type (PRKCA, P17252); Myosin light chain kinase, smooth muscle (MYLK, Q15746); Histamine H1 receptor (HRH1, P35367); Voltage-dependent P/Q-type calcium channel subunit alpha-1A (CACNA1A, O00555); Voltage-dependent L-type calcium channel subunit beta-1 (CACNB1, Q02641); Voltage-dependent calcium channel subunit alpha-2/delta-2 (CACNA2D2, Q9NY47); Inositol 1,4,5-trisphosphate receptor type 1 (ITPR1, Q14643); Myosin light chain 3 (MYL3, P08590); Calmodulin-1 (CALM1, P0DP23); Phospholipase; Calmodulin; Kinase

Genes in the diagram:
GNAQ, PLCB1, PPP1CB

Compounds and other labels in the diagram:
Calcium; Clozapine; diacylglycerol; Histamine; Inhibition; Inositol 1,4,5-trisphosphate; Magnesium; Manganese; Phosphatidylinositol 4,5-bisphosphate; Protein

References:
PMID 29126136, PMID 17139284, PMID 17016423, PMID 26499181, PMID 6387510, PMID 6385987, PMID 7925473, PMID 12508121, PMID 3417683, PMID 3357795, PMID 2789520, PMID 11118617, PMID 10760467, PMID 9628581, PMID 10198165